Caption: Cholesterol-synthesis pathway. The diagram includes the most relevant enzymes, the mediators of synthesis, and the point at which statins and algal- and edible mushroom-based phytochemicals interfere with the metabolism of HMG-CoA. (Created with BioRender.com).
Paper: Regulation of Cholesterol Metabolism by Phytochemicals Derived from Algae and Edible Mushrooms in Non-Alcoholic Fatty Liver Disease. Yahav Eilam, et al. Int J Mol Sci. 2022 Nov;23(22):13667. PMC9697193, F1
Pathway figure: Cholesterol Metabolism by Phytochemicals Derived from Algae and Edible Mushrooms in Non-Alcoholic Fatty Liver Disease
